# Signaling by Insulin-like growth factor
Organism: Homo sapiens
Source: CellPhoneDB v5

Ligand -> receptor pairs (+ joins subunits):
1. IGF2 -> IGF1R (ligand-receptor; PMID 27102148)
2. IGF2 -> IGF2R (ligand-receptor)
3. IGF1 -> IGF1R+GPC3 (ligand-receptor; PMID 18413366)
4. IGF1 -> IGF1R (ligand-receptor)
5. IGF1 -> ITGB4+ITGA6 (ligand-receptor)
6. IGF1 -> ITGAV+ITGB3 (ligand-receptor)
7. IGFBP3 -> TMEM219 (ligand-receptor; PMID 20353938)
8. IGFL1 -> IGFLR1 (ligand-receptor)
9. IGFL2 -> IGFLR1 (ligand-receptor)
10. IGFL3 -> IGFLR1 (ligand-receptor)

Ligand-side genes: IGF1 (Insulin-like growth factor 1); IGF2 (Insulin-like growth factor 2); IGFBP3 (Insulin-like growth factor-binding protein 3); IGFL1 (Insulin growth factor-like family member 1); IGFL2 (Insulin growth factor-like family member 2); IGFL3 (Insulin growth factor-like family member 3)
Receptor genes: GPC3 (Glypican-3); IGF1R (Insulin-like growth factor 1 receptor); IGF2R (Cation-independent mannose-6-phosphate receptor); IGFLR1 (IGF-like family receptor 1); ITGA6 (Integrin alpha-6); ITGAV (Integrin alpha-V); ITGB3 (Integrin beta-3); ITGB4 (Integrin beta-4); TMEM219 (Insulin-like growth factor-binding protein 3 receptor)